EC 2.5.1.60: protein geranylgeranyltransferase type II (BRENDA) (part 2 of 3)
Reaction: geranylgeranyl diphosphate + protein-cysteine = S-geranylgeranyl-protein + diphosphate

Protein in Rattus norvegicus: studied in [Seabra 1992, Farnsworth 1994, Zhang 2000, Thomä 2000, Thomä 2001a, Thomä 2001b, Kalinin 2001, Rak 2002, Dursina 2002, Pylypenko 2003, Johannes 1996, Wu 2006, Guo 2008, Watanabe 2008, Marma 2007, Wu 2007, Arora 2012]
Reaction and mechanism in Rattus norvegicus: geranylgeranyl diphosphate + protein-cysteine = S-geranylgeranyl-protein + diphosphate (mechanism, recombinant enzyme/REP-1 complex catalyzes the geranylgeranylation of both adjacent cysteines in Rab1A, Rab3A and Rab5A) [Farnsworth 1994]; geranylgeranyl diphosphate + protein-cysteine = S-geranylgeranyl-protein + diphosphate (mechanism) [Zhang 2000, Thomä 2000]; geranylgeranyl diphosphate + protein-cysteine = S-geranylgeranyl-protein + diphosphate (enzyme is unique in the protein prenyltransferase family, consisting protein farnesyltransferase, EC 2.5.1.58, protein geranylgeranyltransferase type I, EC 2.5.1.59 and Rab geranylgeranyltransferase) [Zhang 2000, Thomä 2001b, Dursina 2002]; geranylgeranyl diphosphate + protein-cysteine = S-geranylgeranyl-protein + diphosphate (mechanism, phosphoisoprenoid acts both as a substrate and as a sensor governing the kinetics of protein protein interactions in the double prenylation reaction) [Thomä 2001a]; geranylgeranyl diphosphate + protein-cysteine = S-geranylgeranyl-protein + diphosphate (mechanism, geranylgeranyl diphosphate first acts as an allosteric regulator of enzyme, second acts as the phosphoisoprenoid donor in the prenylation reaction and third senses the completion of catalysis and concomitantly triggers substrate release by increasing the dissociation rate of the product) [Thomä 2001b]; geranylgeranyl diphosphate + protein-cysteine = S-geranylgeranyl-protein + diphosphate (mammalian enzyme have revealed two alternative pathways for the assembly of catalytic complex. The classical pathway: the Rab protein forms a stable complex with REP. Enzyme covalently attaches the geranylgeranyl groups to two C-terminal cysteines of the Rab protein. Upon prenylation, the Rab/REP complex remains tightly associated with the enzyme until binding of a new molecule of isoprenoid decreases its affinity for the prenylated complex. The prenylated complex dissociated from enzyme and delivers Rab protein to its target membrane. In the alternative pathway, enzyme and REP form a tight complex in the presence of the phosphoisoprenoid. This complex is catalytically competent and can recruit and prenylate Rab protein.) [Dursina 2002, Pylypenko 2003]; geranylgeranyl diphosphate + protein-cysteine = S-geranylgeranyl-protein + diphosphate (mechanism of enzyme/REP-complex formation) [Pylypenko 2003]
Natural substrates and products in Rattus norvegicus: geranylgeranyl diphosphate + protein-cysteine -> S-geranylgeranyl-protein + diphosphate (enzyme crucial for membrane association and function of Rab proteins in intracellular vesicular trafficking) [Zhang 2000]; geranylgeranyl diphosphate + protein-cysteine -> S-geranylgeranyl-protein + diphosphate (this posttranslational modification is essential for the biological activity of Rab proteins) [Thomä 2001b, Rak 2002]; geranylgeranyl diphosphate + protein-cysteine -> S-geranylgeranyl-protein + diphosphate (reaction is critical for membrane localization of Rab proteins and for their interaction with soluble regulatory proteins) [Dursina 2002]; geranylgeranyl diphosphate + Rab protein -> S-geranylgeranyl-Rab protein + diphosphate [Wu 2006]; RabGGTase, which prenylates more than 60 members of the Rab GTPase family, can act on its protein substrates only when they are complexed to an additional factor termed REP, Rab escort protein [Wu 2006]
Substrates and products in Rattus norvegicus: geranylgeranyl diphosphate + protein-cysteine -> S-geranylgeranyl-protein + diphosphate [Seabra 1992, Farnsworth 1994, Zhang 2000, Thomä 2000, Thomä 2001a, Thomä 2001b, Dursina 2002, Pylypenko 2003, Johannes 1996, Guo 2008, Watanabe 2008, Marma 2007, Wu 2007]; geranylgeranyl diphosphate + Rab1A -> ? (substrate motif: -XXCC) [Seabra 1992, Farnsworth 1994]; geranylgeranyl diphosphate + Rab3A -> ? (substrate motif: -XCXC) [Seabra 1992, Farnsworth 1994]; geranylgeranyl diphosphate + Rab5A -> ? (substrate motif: -CCXX) [Farnsworth 1994]; farnesyl diphosphate and geranylgeranyl diphosphate bind to enzyme with very similar rate constant, but the binding mechanism of farnesyl diphosphate differs from that of geranylgeranyl diphosphate, shortening of the isoprenoid chain leads to a drastic decreases in affinity [Thomä 2000]; the affinity of the mono-prenylated Rab7/REP-1 complex is very close to that observed for double prenylated Rab7/REP-1 complex binding to enzyme [Thomä 2001a]; geranylgeranyl diphosphate + protein-cysteine -> S-geranylgeranyl-protein + diphosphate (enzyme catalyses the transfer of two 20-carbon geranylgeranyl groups from geranylgeranyl diphosphate onto C-terminal cysteine residues of Rab-proteins) [Kalinin 2001, Rak 2002]; yeast enzyme binding of farnesyl diphosphate is as weaker as of geranylgeranyl diphosphate, the length of isoprenoids has an influence on their affinity for enzyme, but unlike the mammalian enzyme, yeast enzyme binds prenylated and unprenylated Yptp/Mrs6p complex with similar affinities, phosphoisoprenoids do not influence the affinity of Mrs6p for yeast enzyme [Dursina 2002]; geranylgeranyl diphosphate + Rab7 protein -> S-geranylgeranyl-Rab7 protein + diphosphate (the N-terminal Cys207 is preferred to Cys205, activity with Rab7 mutants, overview) [Wu 2006]; [3,7,11-trimethyl-12-(7-nitrobenzo[1,2,5]oxadiazo-4-ylamino)dodeca-2,6,10-trien-1] diphosphate + Rab7 protein -> ? (i.e. NBD-FPP, a fluorescent analogue of geranylgeranyl diphosphate, which is a lipid donor for RabGGTase; product: product is mono-NBD-farnesylated Rab7:REP-1 complex) [Wu 2006]
Cofactors in Rattus norvegicus: RabGGTase can act on its protein substrates only when they are complexed to an additional factor termed REP, Rab escort protein [Wu 2006]
Metals and ions in Rattus norvegicus: Mg2+ (requirement, KM 0.5 mM) [Seabra 1992]; Zn2+ (the location of the zinc ion in the beta subunit, where it is coordinated by Asp238beta, Cys240beta and His290beta, the fourth ligand is residue His2alpha) [Zhang 2000]; Mg2+ (not requirement) [Thomä 2000]
Inhibitors (-) in Rattus norvegicus: KCl (50% inhibition at 100 mM) [Seabra 1992]; NaCl (50% inhibition at 100 mM) [Seabra 1992]; NaOAc (50% inhibition at 100 mM) [Seabra 1992]; Zn2+ (in the presence of saturating concentrations of MgCl2 100% inhibition at 0.2 mM) [Seabra 1992]; NE10790 (a weak bisphosphonate inhibitor) [Wu 2006]; (2R,3R,4S,5R)-2-(3,4-dichlorophenyl)-4-(hexylsulfanyl)-1-[(4-methylphenyl)sulfonyl]-5-propylpyrrolidine-3-carboxylic acid [Watanabe 2008]; (2R,3R,4S,5R)-2-(4-bromophenyl)-1-[(4-methylphenyl)sulfonyl]-4-(pentylsulfanyl)-5-propylpyrrolidine-3-carboxylic acid [Watanabe 2008]; (2R,3R,4S,5R)-2-(4-bromophenyl)-4-(hexylsulfanyl)-1-[(4-methylphenyl)sulfonyl]-5-propylpyrrolidine-3-carboxylic acid [Watanabe 2008]; (2R,3R,4S,5R)-2-(4-bromophenyl)-4-[(4-methoxyphenyl)sulfanyl]-1-[(4-methylphenyl)sulfonyl]-5-propylpyrrolidine-3-carboxylic acid [Watanabe 2008]; (2R,3R,4S,5R)-2-(4-bromophenyl)-5-ethyl-4-(hexylsulfanyl)-1-[(4-methylphenyl)sulfonyl]pyrrolidine-3-carboxylic acid [Watanabe 2008]; (2R,3R,4S,5R)-2-(4-bromophenyl)-5-hexyl-4-(hexylsulfanyl)-1-[(4-methylphenyl)sulfonyl]pyrrolidine-3-carboxylic acid [Watanabe 2008]; (2R,3R,4S,5R)-4-[(3-tert-butoxy-3-oxopropyl)sulfanyl]-2-(3-chlorophenyl)-5-(cyclopentylmethyl)-1-[(4-methylphenyl)sulfonyl]pyrrolidine-3-carboxylic acid [Watanabe 2008]; (2R,3R,4S,5R)-4-[(3-tert-butoxy-3-oxopropyl)sulfanyl]-2-(4-chlorophenyl)-1-[(4-chlorophenyl)sulfonyl]-5-(cyclopentylmethyl)pyrrolidine-3-carboxylic acid [Watanabe 2008]; (2R,3R,4S,5R)-4-[(3-tert-butoxy-3-oxopropyl)sulfanyl]-2-(4-chlorophenyl)-5-(cyclopentylmethyl)-1-(phenylsulfonyl)pyrrolidine-3-carboxylic acid [Watanabe 2008]; (2S,5S)-5-tert-butyl-2-(4-chlorophenyl)-1-[(2-methylphenyl)sulfonyl]-2,5-dihydro-1H-pyrrole-3-carboxylic acid (slight inhibition of RabGGTase at concentrations above 0.01 mM) [Watanabe 2008]; 2-bromo-3-(3-pyridinyl)-2-phosphonopropionic acid [Marma 2007]; 2-chloro-3-(3-pyridinyl)-2-phosphonopropionic acid [Marma 2007]; 2-fluoro-3-(3-pyridinyl)-2-phosphonopropionic acid [Marma 2007]; 3-(3-pyridinyl)-2-phosphonopropionic acid [Marma 2007]; 3-pyridinyl ethylidene hydroxyl phosphonocarboxylate (previously known as NE10790) [Marma 2007]
Ki in Rattus norvegicus: inhibition kinetics [Wu 2006]
IC50 in Rattus norvegicus: 0.0021 mM for (2R,3R,4S,5R)-2-(4-bromophenyl)-4-(hexylsulfanyl)-1-[(4-methylphenyl)sulfonyl]-5-propylpyrrolidine-3-carboxylic acid [Watanabe 2008]; 0.0022 mM for (2R,3R,4S,5R)-2-(4-bromophenyl)-5-hexyl-4-(hexylsulfanyl)-1-[(4-methylphenyl)sulfonyl]pyrrolidine-3-carboxylic acid [Watanabe 2008]; 0.0031 mM for (2R,3R,4S,5R)-4-[(3-tert-butoxy-3-oxopropyl)sulfanyl]-2-(4-chlorophenyl)-1-[(4-chlorophenyl)sulfonyl]-5-(cyclopentylmethyl)pyrrolidine-3-carboxylic acid [Watanabe 2008]; 0.0036 mM for (2R,3R,4S,5R)-2-(4-bromophenyl)-1-[(4-methylphenyl)sulfonyl]-4-(pentylsulfanyl)-5-propylpyrrolidine-3-carboxylic acid [Watanabe 2008]; 0.0045 mM for (2R,3R,4S,5R)-2-(4-bromophenyl)-4-[(4-methoxyphenyl)sulfanyl]-1-[(4-methylphenyl)sulfonyl]-5-propylpyrrolidine-3-carboxylic acid [Watanabe 2008]; 0.0047 mM for (2R,3R,4S,5R)-4-[(3-tert-butoxy-3-oxopropyl)sulfanyl]-2-(3-chlorophenyl)-5-(cyclopentylmethyl)-1-[(4-methylphenyl)sulfonyl]pyrrolidine-3-carboxylic acid [Watanabe 2008]; 0.0048 mM for (2R,3R,4S,5R)-2-(4-bromophenyl)-5-ethyl-4-(hexylsulfanyl)-1-[(4-methylphenyl)sulfonyl]pyrrolidine-3-carboxylic acid [Watanabe 2008]; 0.007 mM for (2R,3R,4S,5R)-2-(3,4-dichlorophenyl)-4-(hexylsulfanyl)-1-[(4-methylphenyl)sulfonyl]-5-propylpyrrolidine-3-carboxylic acid [Watanabe 2008]; 0.007 mM for (2R,3R,4S,5R)-4-[(3-tert-butoxy-3-oxopropyl)sulfanyl]-2-(4-chlorophenyl)-5-(cyclopentylmethyl)-1-(phenylsulfonyl)pyrrolidine-3-carboxylic acid [Watanabe 2008]; 0.0163 mM for 2-fluoro-3-(3-pyridinyl)-2-phosphonopropionic acid [Marma 2007]; 0.0164 mM for 2-chloro-3-(3-pyridinyl)-2-phosphonopropionic acid [Marma 2007]; 0.0177 mM for 2-bromo-3-(3-pyridinyl)-2-phosphonopropionic acid [Marma 2007]; 0.0241 mM for 3-pyridinyl ethylidene hydroxyl phosphonocarboxylate [Marma 2007]; 0.0353 mM for 3-(3-pyridinyl)-2-phosphonopropionic acid [Marma 2007]
KM in Rattus norvegicus: 0.00002 mM for geranylgeranyl diphosphate (pH 7.2, 37°C) [Seabra 1992]; 0.00002 mM for Rab3A (pH 7.2, 37°C) [Seabra 1992]; yeast enzyme displays significantly lower affinity for its reaction product than its mammalian counterpart [Dursina 2002]; kinetics [Wu 2006]
kcat in Rattus norvegicus: double prenylation the rate for the first prenyl transfer reaction is 0.00026/min, while the second prenyl transfer reaction is 4fold slower [Thomä 2001a]; 0.013 s-1 for Rab protein (pH 7.2, 37°C) [Wu 2006]
Specific activity in Rattus norvegicus: 0.03 µmol/min/mg [Seabra 1992]; 0.098 µmol/min/mg [Kalinin 2001]; development of a continuous fluorometric assay using a protein fluorescence amplifier, overview [Wu 2006]
Function in Rattus norvegicus: physiological function (siRNA-mediated knockdown of alpha- or beta-subunits of the enzyme and Rab escort protein-1 markedley attenuates glucose-stimulated insulin secretion in INS-1 832/13 cells) [Arora 2012]
Source tissue in Rattus norvegicus: brain [Seabra 1992, Johannes 1996]; INS-1 832/13 cell (expression of both alpha- and beta-subunit of enzyme as well as Rab escort protein-1) [Arora 2012]; pancreatic islet (expression of both alpha- and beta-subunit of enzyme as well as Rab escort protein-1) [Arora 2012]
Subunits in Rattus norvegicus: heterodimer (alpha,beta, 1 * 60000 + 1 * 38000) [Seabra 1992]; heterodimer [Kalinin 2001]; heterodimer (alpha,beta) [Rak 2002]; heterodimer (alpha,beta, but structural differences between enzyme of higher and lower eukaryotes) [Dursina 2002]; yeast enzyme does not possess the immunoglobulin-like domain and a leucine-rich repeat domain found in mammalian enzyme [Dursina 2002]; heterodimer (x-ray crystallography) [Guo 2008]
Molecular weight in Rattus norvegicus: 38000 Da (alpha,beta, 1 * 60000 + 1 * 38000) [Seabra 1992]; 60000 Da (alpha,beta, 1 * 60000 + 1 * 38000) [Seabra 1992]; 100000 Da [Kalinin 2001]
pH optimum in Rattus norvegicus: 7.2 (assay at) [Wu 2006]
Temperature optimum in Rattus norvegicus: 37 °C (assay at) [Wu 2006]
Crystal structure in Rattus norvegicus: at 2.0 Angstrom resolution, the beta subunit forms an alpha-alpha barrel that contains most of the residues in the active site, the alpha subunit consists of a helical domain, an immunoglobulin-like domain and a leucine-rich repeat domain, the N-terminal alpha subunit binds to the active site in the beta subunit [Zhang 2000]; at 2.7 Angstom, crystal structure of REP-1 in complex with farnesyl-loaded enzyme, contact between the two proteins is formed through domain II of REP-1 and the alpha subunit of the enzyme [Pylypenko 2003]; in complex with geranylgeranyl diphosphate, hanging drop vapour diffusion method, with 14% (w/v) PEG 3350, 0.2M CaAc2, 0.1 M HEPES pH 7.2 [Guo 2008]
Cloning in Rattus norvegicus: recombinant enzyme produced in insect cells [Farnsworth 1994]; expression in SF21 cells [Thomä 2000, Thomä 2001a, Thomä 2001b]; development of a two plasmid expression system in Escherichia coli that achieves large quantities of enzyme [Kalinin 2001]; recombinant enzyme produced in baculovirus and Escherichia coli system [Rak 2002]; expressed in Escherichia coli [Guo 2008]
Purification in Rattus norvegicus: component B [Seabra 1992]; recombinant enzyme [Kalinin 2001, Rak 2002]
Application in Rattus norvegicus: medicine (siRNA-mediated knockdown of alpha- or beta-subunits of the enzyme and Rab escort protein-1 markedley attenuates glucose-stimulated insulin secretion in INS-1 832/13 cells) [Arora 2012]
Names used in Rattus norvegicus: Rab geranylgeranyltransferase [Wu 2006, Watanabe 2008, Wu 2007]; RabGGTase [Wu 2006, Guo 2008, Watanabe 2008, Wu 2007]; GGTase-II [Guo 2008, Wu 2007]; Rab geranylgeranyl transferase [Guo 2008, Marma 2007]; RGGT [Marma 2007, Arora 2012]; Rab GGTase [Arora 2012]

Protein in Arabidopsis thaliana: studied in [Wojtas 2007, Hala 2005, Hala 2010]; RGTB1 (Q84J75), RGTA1 (Q8VYB7), RGTA2 (Q9FJ32), RGTB2 (Q9LHL5) (RGTB1 (Q84J75): gene rgtb1; RGTA1 (Q8VYB7): gene rgta1 encoding the alpha 1 subunit of Rab-GGT; RGTA2 (Q9FJ32): gene rgta2; RGTB2 (Q9LHL5): gene rgtb2) [Shi 2016]; RGTB1 (Q84J75), RGTB2 (Q9LHL5) (RGTB1 (Q84J75): gene rgtb1; RGTB2 (Q9LHL5): gene rgtb2) [Gutkowska 2015]
Natural substrates and products in Arabidopsis thaliana: geranylgeranyl diphosphate + Rab protein -> S-geranylgeranyl-Rab protein + diphosphate (intracellular vesicular trafficking is regulated by Rab proteins, small GTPases that require posttranslational geranylgeranylation for biological activity, which is catalyzed by the enzyme, a Rab geranylgeranyl transferase together with the Rab escort protein, REP, overview) [Wojtas 2007]; geranylgeranyl diphosphate + Rab protein -> S-geranylgeranyl-Rab protein + diphosphate (intracellular vesicular trafficking is regulated by Rab proteins, small GTPases that require posttranslational geranylgeranylation for biological activity, which is catalyzed by the enzyme, a Rab geranylgeranyl transferase in complex with the Rab escort protein, REP, overview) [Hala 2005]; geranylgeranyl diphosphate + Arabidopsis thaliana RAB-ATa protein -> S-geranylgeranyl-RAB GTPase + diphosphate (homozygous insertion mutants (rgtb1-1 and rgtb1-2) of the major beta-subunit of Arabidopsis enzyme (RGTB1) lead to reduced enzyme activity (about 25%), 50 mM phosphate buffer, pH 7.6, 10 mM MgCl2, 5 mM DTT, 0.5 microM tritium-labelled all trans-geranylgeranyl pyrophosphate, 4 microg recombinant Arabidopsis thaliana RAB-A2a protein, 32°C, 40 min) [Hala 2010]
Substrates and products in Arabidopsis thaliana: geranylgeranyl diphosphate + Rab protein -> S-geranylgeranyl-Rab protein + diphosphate [Wojtas 2007]; geranylgeranyl diphosphate + Rab protein -> S-geranylgeranyl-Rab protein + diphosphate (with recombinantly expressed His6-tagged Saccharomyces cerevisiae Rab GTPase Ypt1 and Nicotiana tabacum NtaRabA1a in vitro substrates, overview) [Hala 2005]; the enzyme is complexed with the Rab escort protein, REP, recombinant Arabidopsis thaliana REP interacts with yeast 6His-Ypt1, tobacco 6His-RabA1a, and Arabidopsis RabA2a in vitro preferring the GDP-bound form of the latter, overview, enzyme activity with different REPs, wild-type and mutant REPs, and involved REP residues, overview [Hala 2005]; Arabidopsis thaliana Rab geranylgeranyltransferases demonstrate redundancy and broad substrate specificity in vitro, comparisons of isozymes and subunits, respectively, overview. RGTB1 and RGTB2 are biochemically redundant Rab-GGT alpha-subunits in Arabidopsis, whereas RGTA1 is the active alpha subunit, while RGTA2 is not. Rab-GGT alpha-subunits in Arabidopsis partner with putative beta-subunits as functional Rab-GGTs. The two subunits in all of the four combinations physically interact with each other, interaction analysis [Shi 2016]
Cofactors in Arabidopsis thaliana: the enzyme is absolutely dependent on the Rab escort protein, REP, cloning and expression of His-tagged REP in Escherichia coli, and purification, overview [Wojtas 2007]
Activators (+) in Arabidopsis thaliana: the enzyme is absolutely dependent on the Rab escort protein, REP, cloning and expression of His-tagged REP in Escherichia coli, and purification, overview, recombinant Arabidopsis thaliana REP-6His stimulates Rab geranylgeranylation activity in plant but not yeast cell extracts, overview [Hala 2005]
Inhibitors (-) in Arabidopsis thaliana: ammonia [Shi 2016]; Isopropyl alcohol [Shi 2016]
Function in Arabidopsis thaliana: malfunction (homozygous mutants of the major beta-subunit of Arabidopsis enzyme (RGTB1) result in unprenylated RAB GTPase accumulation in the cytoplasm, up-regulation of several GTPases, endocytosis and exocytosis are downregulated, defects in shoot growth and morphogenesis, changed shoot gravitropism and reaction to etiolation) [Hala 2010]; physiological function (membrane localization of RAB GTPase is mediated by C-terminal double geranylgeranylation by the enzyme in cooperation with the RAB escort protein (REP)) [Hala 2010]; physiological function (Arabidopsis RGTB1 and RGTB2 are biochemically redundant in vitro, suggesting that there might be additional factors that differentiate RGTB1 and RGTB2 functions in vivo. Alternatively, the partial redundancy of RGTB1 and RGTB2 in Arabidopsis may result from differential expression) [Shi 2016]; malfunction (Atrgtb2 disruption mutnt plants are indistinguishable from the wild-type plants in their morphology and the time of flowering. Both homozygous Atrgtb2 mutants produces normal siliques, phenotype, overview) [Gutkowska 2015]; malfunction (partial impairment in this enzyme activity in Arabidopsis, by disruption of the AtRGTB1 gene, is known to influence plant stature and disturb gravitropic and light responses. Mutations in each of the RGTB genes cause a tip growth defect, visible as root hair and pollen tube deformations. FM 1-43 styryl dye endocytosis and recycling are affected in the mutant root hairs. The double mutant, with both AtRGTB genes disrupted, is non-viable due to absolute male sterility. Doubly mutated pollen is shrunken, has an abnormal exine structure, and shows strong disorganization of internal membranes, particularly of the endoplasmic reticulum system. The self-infertility of the Atrgtb1 mutants is not due solely to disturbed flower development. Siliques of homozygous Atrgtb1 mutants are smaller and rarely contain any seeds, phenotype, overview) [Gutkowska 2015]; physiological function (Rab proteins, key players in vesicular transport in all eukaryotic cells, are post-translationally modified by lipid moieties. Two geranylgeranyl groups are attached to the Rab protein by the heterodimeric enzyme Rab geranylgeranyl transferase (RGT) alphabeta) [Gutkowska 2015]
Expression in Arabidopsis thaliana: no upregulation of AtRGTB2 in Atrgtb1 homozygotes [Gutkowska 2015]
Localisation in Arabidopsis thaliana: cytoplasm [Hala 2005]; subcellular localization study, overview [Hala 2005]
Source tissue in Arabidopsis thaliana: seedling [Hala 2005]; gametophyte (both beta subunit levels are similar in male gametophytes, subunit A1 is expressed in all tissues, subunit A2 is expressed significantly only in pollen) [Hala 2010]; sporophyte (subunit B1 is about 10times more abundant in sporophytes than subunit B2, subunit A1 is expressed in all tissues) [Hala 2010]
Variants in Arabidopsis thaliana: recombinant Arabidopsis thaliana REP interacts with yeast 6His-Ypt1, tobacco 6His-RabA1a, and Arabidopsis RabA2a in vitro preferring the GDP-bound form of the latter [Hala 2005]; homozygous insertion mutants (rgtb1-1 and rgtb1-2) of the major beta-subunit of Arabidopsis enzyme (RGTB1) lead to reduced enzyme activity (about 25%) and result in unprenylated RAB GTPase accumulation in the cytoplasm, up-regulation (50% and more) of about one third of RAB-GTPase paralogs in dark-grown plants compared to light-grown plants, down-regulation of about one tenth, endocytosis and exocytosis are downregulated in homozygotes defective in shoot growth and morphogenesis, root gravitropism is normal but compromised in shoots, etiolation is defective, mutants show constitutive photomorphogenic phenotypes, smaller rosette diameter, loss of apical dominance [Hala 2010]; construction of enzyme disruption mutants [Gutkowska 2015]
Cloning in Arabidopsis thaliana: gene RGTA1, RGTA subunit sequence comparisons, recombinant expression of His-tagged and of c-Myc-tagged RGTA1 subunit in Saccharomyces cerevisiae strain YPH499 [Shi 2016]; gene RGTA2, RGTA subunit sequence comparisons, recombinant expression of His-tagged and of c-Myc-tagged RGTA2 subunit in Saccharomyces cerevisiae strain YPH499. No detectable RGTA2-c-Myc is present in the pulldown eluate, indicating that RGTA2-c-Myc can only be pulled down in a complex with FLAG-tagged RGTB1/2 [Shi 2016]; gene RGTB1, RGTA subunit sequence comparisons, recombinant expression of His-tagged and of FLAG-tagged RGTB1 subunit in Saccharomyces cerevisiae strain YPH499 [Shi 2016]; gene rgtb1, the gene structure is very similar to that of its paralogue, AtRGTB2, except that the sequence corresponding to the first exon of AtRGTB2 is split into two shorter exons in the AtRGTB1 gene, sequnce comparison and expression analysis [Gutkowska 2015]; gene rgtb2, located on the third chromosome, comprises nine exons, and its structure is very similar to that of its paralogue, AtRGTB1, except that the sequence corresponding to the first exon of AtRGTB2 is split into two shorter exons in the AtRGTB1 gene, sequnce comparison and expression analysis [Gutkowska 2015]
Purification in Arabidopsis thaliana: fresh plant material is frozen in liquid nitrogen, ground on ice with acid-washed sand in 100 mM Tris buffer, pH 7.8, containing 5 mM EGTA, 5 mM EDTA, 10 mM beta-mercaptoethanol, and 10% glycerol, lysate is centrifuged, dialyzed against 50 mM Tris buffer, pH 7.8, containing 10% glycerol, and 1 mM DTT [Hala 2010]; recombinant His-tagged and c-Myc-tagged RGTA1 subunit from Saccharomyces cerevisiae strain YPH499 by affinity chromatography [Shi 2016]; recombinant His-tagged and FLAG-tagged RGTB1 subunit from Saccharomyces cerevisiae strain YPH499 by affinity chromatography [Shi 2016]; recombinant His-tagged and FLAG-tagged RGTB2 subunit from Saccharomyces cerevisiae strain YPH499 by affinity chromatography [Shi 2016]
Names used in Arabidopsis thaliana: Rab geranylgeranyl transferase [Wojtas 2007, Hala 2005, Gutkowska 2015]; RabGGTase [Wojtas 2007, Hala 2005]; Rab geranylgeranyltransferase type II [Hala 2010]; RAB-GGT [Hala 2010, Shi 2016]; AtRGTA1 (UniProt) [Shi 2016]; AtRGTA2 (UniProt) [Shi 2016]; AtRGTB1 (UniProt) [Shi 2016]; geranylgeranyl transferase type I subunit alpha 1 (UniProt) [Shi 2016]; geranylgeranyl transferase type I subunit alpha 2 (UniProt) [Shi 2016]; geranylgeranyl transferase type II subunit beta 1 (UniProt) [Shi 2016]; geranylgeranyl transferase type II subunit beta 2 (UniProt) [Shi 2016]; geranylgeranyl transferase type-1 subunit alpha 1 (UniProt) [Shi 2016]; geranylgeranyl transferase type-2 subunit alpha 2 (UniProt) [Shi 2016]; geranylgeranyl transferase type-2 subunit beta 1 (UniProt) [Shi 2016]; geranylgeranyl transferase type-2 subunit beta 2 (UniProt) [Shi 2016]; Rab geranylgeranyl transferase alpha subunit 2 (UniProt) [Shi 2016]; Rab geranylgeranyl transferase beta subunit 1 (UniProt) [Shi 2016]; Rab geranylgeranyl transferase beta subunit 2 (UniProt) [Shi 2016]; Rab geranylgeranyl transferase lpha subunit 1 (UniProt) [Shi 2016]; Rab geranylgeranyltransferase [Shi 2016]; Rab-GGT alpha 1 (UniProt) [Shi 2016]; Rab-GGT alpha 2 (UniProt) [Shi 2016]; Rab-GGT beta 1 (UniProt) [Shi 2016]; Rab-GGT beta 2 (UniProt) [Shi 2016]; RGTA1 [Shi 2016]; RGTA2 [Shi 2016]; RGTB1 [Shi 2016]; RGTB2 [Shi 2016]; RGT alphabeta [Gutkowska 2015]

Protein in Saccharomyces cerevisiae: studied in [Casey 1996, Dursina 2002, Loraine 1996, Witter 1996, Goody 2005]
Reaction and mechanism in Saccharomyces cerevisiae: geranylgeranyl diphosphate + protein-cysteine = S-geranylgeranyl-protein + diphosphate (enzyme is unique in the protein prenyltransferase family, consisting protein farnesyltransferase, EC 2.5.1.58, protein geranylgeranyltransferase type I, EC 2.5.1.59 and Rab geranylgeranyltransferase) [Casey 1996, Dursina 2002, Witter 1996]; geranylgeranyl diphosphate + protein-cysteine = S-geranylgeranyl-protein + diphosphate (mammalian enzyme have revealed two alternative pathways for the assembly of catalytic complex. The classical pathway: the Rab protein forms a stable complex with REP. Enzyme covalently attaches the geranylgeranyl groups to two C-terminal cysteines of the Rab protein. Upon prenylation, the Rab/REP complex remains tightly associated with the enzyme until binding of a new molecule of isoprenoid decreases its affinity for the prenylated complex. The prenylated complex dissociated from enzyme and delivers Rab protein to its target membrane. In the alternative pathway, enzyme and REP form a tight complex in the presence of the phosphoisoprenoid. This complex is catalytically competent and can recruit and prenylate Rab protein.) [Dursina 2002]; geranylgeranyl diphosphate + protein-cysteine = S-geranylgeranyl-protein + diphosphate (the yeast enzyme follows only the classical pathway) [Dursina 2002]; geranylgeranyl diphosphate + protein-cysteine = S-geranylgeranyl-protein + diphosphate (prenylation mechanism of Rab potein by the RabGGTase:GGpp complex, overview) [Goody 2005]
Natural substrates and products in Saccharomyces cerevisiae: geranylgeranyl diphosphate + protein-cysteine -> S-geranylgeranyl-protein + diphosphate (reaction is critical for membrane localization of Rab proteins and for their interaction with soluble regulatory proteins) [Dursina 2002]; geranylgeranyl diphosphate + protein-cysteine -> S-geranylgeranyl-protein + diphosphate [Loraine 1996]; geranylgeranyl diphosphate + Rab protein -> S-geranylgeranyl-Rab protein + diphosphate (Rab proteins are members of the Ras superfamily of GTPases and are key regulators of intracellular vesicular transport, they undergo a cycle of GTPase activity, and this activity is interconnected to a cycle of reversible attachment to membranes. This cycle is mediated by geranylgeranylation of usually two C-terminal cysteines, which in turn is effected by Rab geranylgeranyltransferase in concert with Rab escort protein REP, Rab prenylation, delivery to membranes and the GTPase cycle, overview, alternative and classical pathways, overview) [Goody 2005]; structural and mechanistic basis for recycling of Rab proteins between membrane compartments, overview [Goody 2005]
Substrates and products in Saccharomyces cerevisiae: geranylgeranyl diphosphate + protein-cysteine -> S-geranylgeranyl-protein + diphosphate (enzyme attaches geranylgeranyl groups to two C-terminal cysteines in Ras-related GTPases of a single family, the Rab family, Ypt/Sec4 in lower eukaryotes, that terminate in XXCC, XCXC and CCXX motifs, reaction only if Rab is bound to a carrier protein termed Rab escort protein, REP) [Casey 1996, Loraine 1996, Witter 1996]; geranylgeranyl diphosphate + protein-cysteine -> S-geranylgeranyl-protein + diphosphate (Rab protein forms a stable complex with Rab escort protein, REP) [Casey 1996, Dursina 2002]; yeast enzyme binding of farnesyl diphosphate is as weaker as of geranylgeranyl diphosphate, the length of isoprenoids has an influence on their affinity for enzyme, but unlike the mammalian enzyme, yeast enzyme binds prenylated and unprenylated Yptp/Mrs6p complex with similar affinities, phosphoisoprenoids do not influence the affinity of Mrs6p for yeast enzyme [Dursina 2002]; geranylgeranyl diphosphate + protein-cysteine -> S-geranylgeranyl-protein + diphosphate (substrate are three tomato cDNAs endcoding Rab-like proteins: LeRab1A, B and C with mutant and wild-type prenylation motif, LeRab1B is the best substrate for the plant enzyme, but LeRab1A is the best substrate for yeast enzyme) [Loraine 1996]; geranylgeranyl diphosphate + Ypt1p -> ? (yeast enzyme catalyses the prenylation of Ypt1p in the presence of an escort protein, Msi4p) [Witter 1996]; geranylgeranyl diphosphate + Rab protein -> S-geranylgeranyl-Rab protein + diphosphate [Goody 2005]; the enzyme is complexed with the Rab escort protein, REP, which is essential for enzyme activity, binary complex structure, overview [Goody 2005]
Metals and ions in Saccharomyces cerevisiae: Mg2+ (requirement, optimal concentration at 8 mM) [Witter 1996]; Zn2+ (requirement, optimal concentration at 0.008 mM, zinc content: 0.7-0.12 mol/mol enzyme) [Witter 1996]
Activators (+) in Saccharomyces cerevisiae: Nonidet P-40 [Loraine 1996]; Nonidet P-40 (in assay requirement) [Witter 1996]
Inhibitors (-) in Saccharomyces cerevisiae: Zn2+ (at concentrations above 0.01 mM) [Witter 1996]
KM in Saccharomyces cerevisiae: yeast enzyme displays significantly lower affinity for its reaction product than its mammalian counterpart [Dursina 2002]; 0.0011 mM for Ypt1p (pH 7.3, 30°C) [Witter 1996]; 0.0016 mM for geranylgeranyl diphosphate (pH 7.3, 30°C) [Witter 1996]
Specific activity in Saccharomyces cerevisiae: 0.0082 µmol/min/mg [Witter 1996]
Subunits in Saccharomyces cerevisiae: heterodimer (alpha,beta, 1 * 60000 + 1 * 38000) [Casey 1996]; heterodimer (alpha,beta, but structural differences between enzyme of higher and lower eukaryotes) [Dursina 2002]; yeast enzyme does not possess the immunoglobulin-like domain and a leucine-rich repeat domain found in mammalian enzyme [Dursina 2002]
Molecular weight in Saccharomyces cerevisiae: 38000 Da (alpha,beta, 1 * 60000 + 1 * 38000) [Casey 1996]; 60000 Da (alpha,beta, 1 * 60000 + 1 * 38000) [Casey 1996]
pH optimum in Saccharomyces cerevisiae: 7-7.5 [Witter 1996]
Cloning in Saccharomyces cerevisiae: expression in Escherichia coli [Dursina 2002, Witter 1996]
Purification in Saccharomyces cerevisiae: recombinant enzyme [Witter 1996]
Names used in Saccharomyces cerevisiae: Rab geranylgeranyl transferase [Goody 2005]; RabGGTase [Goody 2005]

References:
[Casey 1996] Casey, P.J.; Seabra, M.C. Protein prenyltransferases (1996), J. Biol. Chem., 271, 5289-5292.
[Seabra 1992] Seabra, M.C.; Goldstein, J.L.; Sudhof, T.C.; Brown, M.S. Rab geranylgeranyl transferase. A multisubunit enzyme that prenylates GTP-binding proteins terminating in Cys-X-Cys or Cys-Cys (1992), J. Biol. Chem., 267, 14497-14503.
[Farnsworth 1994] Farnsworth, C.C.; Seabra, M.C.; Ericsson, L.H.; Gelb, M.H.; Glomset, J.A. Rab geranylgeranyl transferase catalyses the geranylgeranylation of adjacent cysteines in the small GTPases Rab1A, Rab3A, and Rab5A (1994), Proc. Natl. Acad. Sci. USA, 91, 11963-11967.
[Zhang 2000] Zhang, H.; Seabra, M.C.; Deisenhofer, J. Crystal structure of Rab geranylgeranyltransferase at 2.0 Å resolution (2000), Structure Fold. Des., 8, 241-251.
[Thomä 2000] Thomä, N.H.; Iakovenko, A.; Owen, D.; Scheidig, A.S.; Waldmann, H.; Goody, R.S.; Alexandrov, K. Phosphoisoprenoid binding specificity of geranylgeranyltransferase type II (2000), Biochemistry, 39, 12043-12052.
[Thomä 2001a] Thomä, N.H.; Niculae, A.; Goody, R.S.; Alexandrov, K. Double prenylation by RabGGTase can proceed without dissociation of the mono-prenylated intermediate (2001), J. Biol. Chem., 276, 48631-48636.
[Thomä 2001b] Thomä, N.H.; Iakovenko, A.; Kalinin, A.; Waldmann, H.; Goody, R.S.; Alexandrov, K. Allosteric regulation of substrate binding and product release in geranylgeranyltransferase type II (2001), Biochemistry, 40, 268-274.
[Kalinin 2001] Kalinin, A.; Thomä, N.H.; Iakovenko, A.; Heinemann, I.; Rostkova, E.; Constantinescu, A.T.; Alexandrov, K. Expression of mammalian geranylgeranyltransferase type-II in Escherichia coli and its application for in vitro prenylation of Rab proteins (2001), Protein Expr. Purif., 22, 84-91.
[Rak 2002] Rak, A.; Niculae, A.; Kalinin, A.; Thomä, N.H.; Sidorovitch, V.; Goody, R.S.; Alexandrov, K. In vitro assembly, purification, and crystallization of the Rab geranylgeranyl transferase:substrate complex (2002), Protein Expr. Purif., 25, 23-30.
[Dursina 2002] Dursina, B.; Thomä, N.H.; Sidorovitch, V.; Niculae, A.; Iakovenko, A.; Rak, A.; Albert, S.; Ceacareanu, A.C.; Kolling, R.; Herrmann, C.; Goody, R.S.; Alexandrov, K. Interaction of yeast Rab geranylgeranyl transferase with its protein and lipid substrates (2002), Biochemistry, 41, 6805-6816.
[Pylypenko 2003] Pylypenko, O.; Rak, A.; Reents, R.; Niculae, A.; Sidorovitch, V.; Cioaca, M.D.; Bessolitsyna, E.; Thoma, N.H.; Waldmann, H.; Schlichting, I.; Goody, R.S.; Alexandrov, K. Structure of Rab escort protein-1 in complex with Rab geranylgeranyltransferase (2003), Mol. Cell, 11, 483-494.
[Johannes 1996] Johannes, L.; Perez, F.; Laran-Chich, M.P.; Henry, J.P.; Darchen, F. Characterization of the interaction of the monomeric GTP-binding protein Rab3a with geranylgeranyl transferase II (1996), Eur. J. Biochem., 239, 362-368.
[Loraine 1996] Loraine, A.E.; Yalovsky, S.; Fabry, S.; Gruissen, W. Tomato Rab1A homologs as molecular tools for studying Rab geranylgeranyl transferase in plant cells (1996), Plant Physiol., 110, 1337-1347.
[Witter 1996] Witter, D.J.; Poulter, C.D. Yeast geranylgeranyltransferase type-II: steady state kinetic studies of the recombinant enzyme (1996), Biochemistry, 35, 10454-10463.
[Wojtas 2007] Wojtas, M.; Swiezewski, S.; Sarnowski, T.J.; Plochocka, D.; Chelstowska, A.; Tolmachova, T.; Swiezewska, E. Cloning and characterization of Rab Escort Protein (REP) from Arabidopsis thaliana (2007), Cell Biol. Int., 31, 246-251.
[Goody 2005] Goody, R.S.; Rak, A.; Alexandrov, K. The structural and mechanistic basis for recycling of Rab proteins between membrane compartments (2005), Cell. Mol. Life Sci., 62, 1657-1670.
[Wu 2006] Wu, Y.; Waldmann, H.; Reents, R.; Ebetino, F.H.; Goody, R.S.; Alexandrov, K. A protein fluorescence amplifier: continuous fluorometric assay for Rab geranylgeranyltransferase (2006), Chembiochem, 7, 1859-1861.
[Hala 2005] Hala, M.; Elias, M.; Zarsky, V. A specific feature of the angiosperm Rab escort protein (REP) and evolution of the REP/GDI superfamily (2005), J. Mol. Biol., 348, 1299-1313.
[Guo 2008] Guo, Z.; Wu, Y.W.; Das, D.; Delon, C.; Cramer, J.; Yu, S.; Thuns, S.; Lupilova, N.; Waldmann, H.; Brunsveld, L.; Goody, R.S.; Alexandrov, K.; Blankenfeldt, W. Structures of RabGGTase-substrate/product complexes provide insights into the evolution of protein prenylation (2008), EMBO J., 27, 2444-2456.
[Watanabe 2008] Watanabe, M.; Fiji, H.D.; Guo, L.; Chan, L.; Kinderman, S.S.; Slamon, D.J.; Kwon, O.; Tamanoi, F. Inhibitors of protein geranylgeranyltransferase I and Rab geranylgeranyltransferase identified from a library of allenoate-derived compounds (2008), J. Biol. Chem., 283, 9571-9579.
[Marma 2007] Marma, M.S.; Xia, Z.; Stewart, C.; Coxon, F.; Dunford, J.E.; Baron, R.; Kashemirov, B.A.; Ebetino, F.H.; Triffitt, J.T.; Russell, R.G.; McKenna, C.E. Synthesis and biological evaluation of alpha-halogenated bisphosphonate and phosphonocarboxylate analogues of risedronate (2007), J. Med. Chem., 50, 5967-5975.
[Wu 2007] Wu, Y.W.; Alexandrov, K.; Brunsveld, L. Synthesis of a fluorescent analogue of geranylgeranyl pyrophosphate and its use in a high-throughput fluorometric assay for Rab geranylgeranyltransferase (2007), Nat. Protoc., 2, 2704-2711.
[Hala 2010] Hala, M.; Soukupova, H.; Synek, L.; Zarsky, V. Arabidopsis RAB geranylgeranyl transferase beta-subunit mutant is constitutively photomorphogenic, and has shoot growth and gravitropic defects (2010), Plant J., 62, 615-627.
[Arora 2012] Arora, D.; Syed, I.; Machhadieh, B.; McKenna, C.; Kowluru, A. Rab-geranylgeranyl transferase regulates glucose-stimulated insulin secretion from pancreatic beta cells (2012), Islets, 4, 354-358.
[Shi 2016] Shi, W.; Zeng, Q.; Kunkel, B.N.; Running, M.P. Arabidopsis Rab geranylgeranyltransferases demonstrate redundancy and broad substrate specificity in vitro (2016), J. Biol. Chem., 291, 1398-1410.
[Gutkowska 2015] Gutkowska, M.; Wnuk, M.; Nowakowska, J.; Lichocka, M.; Stronkowski, M.M.; Swiezewska, E. Rab geranylgeranyl transferase beta subunit is essential for male fertility and tip growth in Arabidopsis (2015), J. Exp. Bot., 66, 213-224.